(S)-allantoin degradation in Escherichia coli (strain UTI89 / UPEC)

Class: Nitrogen metabolism

Member: Ureidoglycolate lyase, gene allA (UTI89_C0534), UniProt Q1RF29, EC 4.3.2.3
  (S)-ureidoglycolate = urea + glyoxylate [RHEA:11304]
  Cofactors: Ni(2+)
  Function: Catalyzes the catabolism of the allantoin degradation intermediate (S)-ureidoglycolate, generating urea and glyoxylate. Involved in the anaerobic utilization of allantoin as sole nitrogen source. Reinforces the induction of genes involved in the degradation of allantoin and glyoxylate by producing glyoxylate.
  Evidence for the pathway: by sequence model

Sub-pathway: allantoate from (S)-allantoin
Step 1 of 1: Allantoinase, gene allB (UTI89_C0540), UniProt Q1RF23, EC 3.5.2.5
  (S)-allantoin + H2O = allantoate + H(+) [RHEA:17029]
  Cofactors: Zn(2+)
  Evidence for the pathway: by sequence model
